MNXR184201: reaction in the MetaNetX namespace

Reaction: S-adenosyl-L-homocysteine + H(+) + N-Methyl-Ornithine-Lipid = S-adenosyl-L-methionine + ORNITHINE-LIPIDS
Mass and charge balanced.
Compounds:
- S-adenosyl-L-homocysteine (MNXM1102167; chebi:57856), C14H20N6O5S, charge 0, SMILES NC1=NC=NC2=C1N=CN2[C@@H]1O[C@H](CSCC[C@H]([NH3+])C(=O)[O-])[C@@H](O)[C@H]1O
- H(+) (MNXM1; mnx:PROTON), H, charge 1, SMILES [H+]
- N-Methyl-Ornithine-Lipid (MNXM744170; seedM:cpd36116), C12H20N2O5*2, charge 0, SMILES [*]CC(=O)O[C@H](C[*])CC(=O)N[C@@H](CCC[NH2+]C)C(=O)[O-]
- S-adenosyl-L-methionine (MNXM1363767; chebi:59789), C15H23N6O5S, charge 1, SMILES C[S+](CC[C@H]([NH3+])C(=O)[O-])C[C@H]1O[C@@H](N2C=NC3=C2N=CN=C3N)[C@H](O)[C@@H]1O
- ORNITHINE-LIPIDS (MNXM732252; seedM:cpd27709), C11H18N2O5*2, charge 0, SMILES [*]CC(=O)O[C@H](C[*])CC(=O)N[C@@H](CCC[NH3+])C(=O)[O-]

The same reaction in each source database:
- ModelSEED rxn41702: S-Adenosyl-L-methionine + ORNITHINE-LIPIDS = S-Adenosyl-homocysteine + H+ + N-Methyl-Ornithine-Lipid
